PfkB kinase (SEED subsystem)

Functional roles, each with the reactions it catalyses.

Ribokinase (EC 2.7.1.15)
  ATP + D-Ribose <=> ADP + H+ + ribose-5-phosphate (rxn00772)
  ADP + H+ + deoxyribose-5-phosphate <=> ATP + Thyminose (rxn01987)

Class: Experimental Subsystems